minimal PKS ketosynthase (KS/KS alpha)
KEGG ortholog K14667
Symbol: whiEIII
EC: 2.3.1.-
